Methylthioribulose-1-phosphate dehydratase (MDE1, YJR024C, UniProt P47095); also called MTRu-1-P dehydratase

Organism: Saccharomyces cerevisiae S288C
EC: 4.2.1.109
Location: Cytoplasm
General function: Involved in metal ion binding
Specific function: Catalyzes the dehydration of methylthioribulose-1- phosphate (MTRu-1-P) into 2,3-diketo-5-methylthiopentyl-1- phosphate (DK-MTP-1-P)

Pathways:
Methionine metabolism and salvage (PW002384); Cysteine and methionine metabolism (ec00270)

Reactions:
5-Methylthioribulose 1-phosphate => 5-(methylsulfanyl)-2,3-dioxopentyl phosphate + water

Metabolites:
5-(methylsulfanyl)-2,3-dioxopentyl phosphate; 5-Methylthioribulose 1-phosphate; water

Gene Ontology:
Component: intracellular part; cytoplasm; cell part
Function: binding; ion binding; cation binding; metal ion binding; carbon-oxygen lyase activity; hydro-lyase activity; catalytic activity; lyase activity
Process: cellular metabolic process; cellular amino acid and derivative metabolic process; cellular amino acid metabolic process; sulfur amino acid metabolic process; sulfur amino acid biosynthetic process; metabolic process; methionine biosynthetic process; L-methionine biosynthetic process; L-methionine salvage

References:
PMID 8619316, PMID 8641269, PMID 17322287, PMID 14562095, PMID 14562106, PMID 18625006